Hepatocellular carcinoma (HCC) cells use HSFs to promote metabolic reprograming and cancer invasion
Molecular Mechanisms of Heat Shock Factors in Cancer. Mikael Christer Puustinen, et al. Cells. 2020 May;9(5):1202. PMC7290425, Figure 3

Hepatocellular carcinoma (HCC) cells use HSFs to promote metabolic reprograming and cancer invasion. In HCC, trimeric human HSF1, HSF2 and HSF4 bind to DNA and induce the transcription of genes that modulate multiple biological processes that support tumorigenesis. HSF1 enhances the expression of miR-135b that targets reversion-inducing cysteine-rich protein with Kazal motifs (RECK) and ecotropic viral integration site 5 protein homolog (EVI5), both of which are repressors of migration and invasion. Together, HSF2 and euchromatic histone lysine methyl transferase 2 (EHMT2) promote methylation of the gene encoding fructose-bisphosphatase 1 (FBP1), resulting in a decreased expression of FBP1, an enzyme that can counteract glycolysis and inhibit the expression of hypoxia-inducible factor 1 alpha (HIF-1α). Together with HSF4, HSF2 modulates the expression of HIF-1α, which regulates a myriad of genes, including glucose transporter GLUT1, hexokinase-2 (HK2), and l-lactate dehydrogenase A (LDHA), all of which are involved in various steps of the glycolysis pathway in HCC. HIF-1α can also facilitate the activation of protein kinase B (AKT), which promotes epithelial-mesenchymal transition (EMT). Abbreviations: Me1/Me2, mono/di-methylation; P, phosphorylation; TCA, tricarboxylic acid cycle.

Candidate Homo sapiens genes, from OCR of the figure and alias matching: HSF1, RECK, HK2, HSF2, FBP1, HSF4, HIF1A, LDHA, EHMT2
